RING finger protein 113B
KEGG ortholog K15696
Symbol: RNF113B

## Functional classification
- KEGG Orthology (KO) > Brite Hierarchies > Protein families: genetic information processing > Ubiquitin system
- Ubiquitin system > Ubiquitin ligases (E3) > Single Ring-finger type E3 > Other single Ring-finger type E3

## Genes in model organisms
- Homo sapiens (human): RNF113B

## References
- Szczesniak MW et al. Primate and rodent specific intron gains and the origin of retrogenes with splice variants. Mol Biol Evol 28:33-7 (2011) doi:10.1093/molbev/msq260
- Li W et al. Genome-wide and functional annotation of human E3 ubiquitin ligases identifies MULAN, a mitochondrial E3 that regulates the organelle's dynamics and signaling. PLoS One 3:e1487 (2008) doi:10.1371/journal.pone.0001487
